Possible Homo sapiens genes, matched automatically to the figure's text: AASDHPPT, MCAT

Caption: Proposed metabolic pathway for germicidin A, B, and C in Streptomyces coelicolor. Proteins are in bold.
Paper: Biochemical and Structural Characterization of Germicidin Synthase: Analysis of a Type III Polyketide Synthase that Employs Acyl-ACP as a Starter Unit Donor. Joseph A. Chemler, et al. J Am Chem Soc. ;134(17):7359-7366. PMC3342439, S1
Pathway figure: Proposed metabolic pathway for germicidin A, B, and C in Streptomyces coelicolor
